PPIL1: pathway-derived functional interactions
Reactome functional interaction network. Organism: Homo sapiens.

- PPIL1 acts on [catalysis, same complex, shared input] C9ORF78, CACTIN, CASC3, CWC25, CWF19L2, DDX41, DHX35, DHX38, DHX8, FAM32A, FAM50A, GCFC2, GPATCH1, LENG1, MAGOH, MAGOHB, NKAP, NSRP1, PPIG, PPIL4, PPWD1, PRKRIP1, PRPF18, RBM8A, SDE2, SLU7, STEEP1, SYF2, TFIP11, UPF3B, WDR70, YJU2.
- PPIL1 acts on and is acted on by [catalysis, same complex, shared input] DHX15.
- PPIL1 is acted on by [catalysis, same complex, shared input] ACIN1, ALYREF, BUD13, CDC40, CHERP, DDX23, DDX39B, DDX42, DDX46, DDX5, DHX9, EFTUD2, FUS, GTF2F1, GTF2F2, HNRNPA1, HNRNPA2B1, HNRNPA3, HNRNPC, HNRNPD, HNRNPF, HNRNPH1, HNRNPH2, HNRNPK, HNRNPL, HNRNPM, HNRNPR, HNRNPU, MFAP1, MTREX, NCBP1, NCBP2, PCBP1, PCBP2, PHF5A, PNN, POLR2A, POLR2B, POLR2C, POLR2D, POLR2E, POLR2F, POLR2G, POLR2H, POLR2I, POLR2J, POLR2K, POLR2L, PQBP1, PRPF6, PRPF8, PTBP1, PUF60, RBM10, RBM17, RBMX, RBMX2, RNPS1, SAP18, SF3A1, SF3A2, SF3A3, SF3B1, SF3B2, SF3B3, SF3B4, SF3B5, SF3B6, SMNDC1, SNIP1, SNRNP200, SNRNP40, SNRPA1, SNRPB, SNRPB2, SNRPD1, SNRPD2, SNRPD3, SNRPE, SNRPF, SNRPG, SNRPN, SRRM1, SRRM2, SRRT, SRSF1, SRSF10, SRSF11, SRSF12, SRSF2, SRSF3, SRSF4, SRSF5, SRSF6, SRSF7, SRSF8, SRSF9, TRA2B, TXNL4A, U2AF1, U2AF1L4, U2AF2, U2SURP, WBP11, YBX1.
- PPIL1 is acted on by [catalysis, shared input] IK, PRPF38A, SMU1, TCERG1, UBL5, WBP4, ZMAT2.
- PPIL1 is functionally linked, without direction, to [same complex, shared input] AQR, BCAS2, BUD31, CCDC12, CDC5L, CRNKL1, CTNNBL1, CWC15, CWC22, CWC27, DHX16, EIF4A3, GPKOW, HSPA8, ISY1, PLRG1, PPIE, PPIL2, PPIL3, PRCC, PRPF19, RBM22, RNF113A, SNW1, XAB2, ZNF830.
- PPIL1 is functionally linked, without direction, to [same complex] CCAR1, CD2BP2, CLP1, CPSF1, CPSF2, CPSF3, CPSF4, CPSF6, CPSF7, CSTF1, CSTF2, CSTF2T, CSTF3, DNAJC8, ELAVL1, ELAVL2, FIP1L1, HNRNPA0, HNRNPUL1, NUDT21, PABPN1, PAPOLA, PCF11, RBM5, SUGP1, SYMPK, WDR33.